# Zur regulon

Organism: Mycobacterium flavescens PYR-GCK
Source: RegPrecise 3
Regulator type: Transcription factor
Regulation mode: repressor
Size: 9 genes in 4 operons
Method: comparative genomics reconstruction; positions are relative to the first gene's start codon

Regulated operons:
Operon znuA-znuC-znuB
  Site: TAATGAAAACGGTTATCGTAT at -2 (score 5.3)
  znuA (Mflv_1454): Zinc ABC transporter, periplasmic-binding protein ZnuA
  znuC (Mflv_1455): Zinc ABC transporter, ATP-binding protein ZnuC
  znuB (Mflv_1456): Zinc ABC transporter, inner membrane permease protein ZnuB
Operon Mflv_3560
  Site: TTTTGACAATGATTTTCATTA at -39 (score 6.1)
  Mflv_3560: putative secreted protein
Operon rpmB1-rpmG1-rpsN2-rpsR1
  Sites: TAATGGGAATGATCTTCAATA at -99 (score 5.3); TGTCGAAAATGATTTTCAATA at -44 (score 5.8)
  rpmB1 (Mflv_1312): 50S ribosomal protein L28
  rpmG1 (Mflv_1311): 50S ribosomal protein L33
  rpsN2 (Mflv_1310): SSU ribosomal protein S14p
  rpsR1 (Mflv_1309): 30S ribosomal protein S18
Operon yciC3
  Sites: TATTGAAAATCATTTTCGACA at -87 (score 5.8); TATTGAAGATCATTCCCATTA at -32 (score 5.3)
  yciC3 (Mflv_1313): Putative metal chaperone, involved in Zn homeostasis, GTPase of COG0523 family

Biological process: Zinc homeostasis
Effector: Zinc ion, (Zn2+)
Regulator family: FUR
Regulator locus tag: Mflv_2717
Regulog: Zur - Mycobacteriaceae
